Pyridoxal 5'-phosphate salvage in Escherichia coli O157:H7 (strain EC4115 / EHEC)

Class: Cofactor metabolism

Sub-pathway: pyridoxal 5'-phosphate from pyridoxal
Step 1 of 1: Pyridoxine/pyridoxal/pyridoxamine kinase, gene pdxK (ECH74115_3649), UniProt B5YZW5, EC 2.7.1.35
  pyridoxal + ATP = pyridoxal 5'-phosphate + ADP + H(+) [RHEA:10224]
  pyridoxine + ATP = pyridoxine 5'-phosphate + ADP + H(+) [RHEA:25108]
  pyridoxamine + ATP = pyridoxamine 5'-phosphate + ADP + H(+) [RHEA:25104]
  Cofactors: Mg(2+)
  Function: B6-vitamer kinase involved in the salvage pathway of pyridoxal 5'-phosphate (PLP). Catalyzes the phosphorylation of pyridoxine (PN), pyridoxal (PL), and pyridoxamine (PM), forming their respective 5'-phosphorylated esters, i.e. PNP, PLP and PMP.
  Evidence for the pathway: by sequence model

Sub-pathway: pyridoxamine 5'-phosphate from pyridoxamine
Step 1 of 1: Pyridoxine/pyridoxal/pyridoxamine kinase, gene pdxK (ECH74115_3649), UniProt B5YZW5, EC 2.7.1.35
  pyridoxal + ATP = pyridoxal 5'-phosphate + ADP + H(+) [RHEA:10224]
  pyridoxine + ATP = pyridoxine 5'-phosphate + ADP + H(+) [RHEA:25108]
  pyridoxamine + ATP = pyridoxamine 5'-phosphate + ADP + H(+) [RHEA:25104]
  Cofactors: Mg(2+)
  Evidence for the pathway: by sequence model

Sub-pathway: pyridoxal 5'-phosphate from pyridoxamine 5'-phosphate
Step 1 of 1: Pyridoxine/pyridoxamine 5'-phosphate oxidase, gene pdxH (ECH74115_2350), UniProt B5Z472, EC 1.4.3.5
  pyridoxamine 5'-phosphate + O2 + H2O = pyridoxal 5'-phosphate + H2O2 + NH4(+) [RHEA:15817]
  pyridoxine 5'-phosphate + O2 = pyridoxal 5'-phosphate + H2O2 [RHEA:15149]
  Cofactors: FMN
  Evidence for the pathway: by sequence model

Sub-pathway: pyridoxine 5'-phosphate from pyridoxine
Step 1 of 1: Pyridoxine/pyridoxal/pyridoxamine kinase, gene pdxK (ECH74115_3649), UniProt B5YZW5, EC 2.7.1.35
  pyridoxal + ATP = pyridoxal 5'-phosphate + ADP + H(+) [RHEA:10224]
  pyridoxine + ATP = pyridoxine 5'-phosphate + ADP + H(+) [RHEA:25108]
  pyridoxamine + ATP = pyridoxamine 5'-phosphate + ADP + H(+) [RHEA:25104]
  Cofactors: Mg(2+)
  Evidence for the pathway: by sequence model

Sub-pathway: pyridoxal 5'-phosphate from pyridoxine 5'-phosphate
Step 1 of 1: Pyridoxine/pyridoxamine 5'-phosphate oxidase, gene pdxH (ECH74115_2350), UniProt B5Z472, EC 1.4.3.5
  pyridoxamine 5'-phosphate + O2 + H2O = pyridoxal 5'-phosphate + H2O2 + NH4(+) [RHEA:15817]
  pyridoxine 5'-phosphate + O2 = pyridoxal 5'-phosphate + H2O2 [RHEA:15149]
  Cofactors: FMN
  Function: Catalyzes the oxidation of either pyridoxine 5'-phosphate (PNP) or pyridoxamine 5'-phosphate (PMP) into pyridoxal 5'-phosphate (PLP).
  Evidence for the pathway: by sequence model
